# TPP regulon

Organism: Clostridium sp. OhILAs
Source: RegPrecise 3
Regulator type: RNA regulatory element
Size: 6 genes in 3 operons
Method: comparative genomics reconstruction; positions are relative to the first gene's start codon

Regulated operons:
- thiC-thiW. Element: TAAGTTAGAAGGGGA... at -258 (score 71.8). Genes: thiC (Clos_0766): Thiamine biosynthesis protein ThiC; thiW (Clos_0767): Substrate-specific component ThiW of predicted thiazole ECF transporter.
- thiT. Element: TATTTATCGCTAGGG... at -182 (score 61.7). Genes: thiT (Clos_0240): Substrate-specific component ThiT of thiamin ECF transporter.
- thiD-thiM-thiE. Element: AATGGAACACTGGGA... at -426 (score 68.4). Genes: thiD (Clos_2695): Phosphomethylpyrimidine kinase (EC 2.7.4.7); thiM (Clos_2694): Hydroxyethylthiazole kinase (EC 2.7.1.50); thiE (Clos_2693): Thiamin-phosphate pyrophosphorylase (EC 2.5.1.3).

Biological process: Thiamine biosynthesis
Effector: Thiamine pyrophosphate
Regulator family: RF00059
Regulog: TPP - Clostridiaceae
